Vitamins and Cofactor Biosynthesis in Geobacter sulfurreducens PCA
Subsystem of Published model iJS747, a genome-scale metabolic model of Geobacter sulfurreducens PCA. It holds 12 reactions and 11 genes.
The model file names no subsystems; reactions are grouped by the subsystem or pathway that their identifiers have in BiGG, VMH, KEGG or MetaCyc, so a group may be only a fragment of its pathway.

1. adenosylcobinamide-phosphate synthase (ADCPS2), EC 6.3.1.10
   1ap2olp + adcobhex + atp → adcobap + adp + h + pi  (cytoplasm)
   Genes: GSU2990

2. precorrin-4 C11-methyltransferase (CPC4MT), EC 2.1.1.133
   amet + copre4 → ahcys + copre5 + h  (cytoplasm)
   Genes: GSU2994

3. precorrin-5 C1-methyltransferase (CPC5MT), EC 2.1.1.-
   amet + copre5 + h2o + 0.5 nadh → acald + ahcys + copre6 + 1.5 h + 0.5 nad  (cytoplasm)
   Genes: GSU2997

4. precorrin-6Y C5,15-methyltransferase (decarboxylating) (CPC6MT), EC 2.1.1.132
   2 amet + codhpre6 → 2 ahcys + co2 + copre8 + h  (cytoplasm)
   Genes: GSU2996

5. precorrin-8X methylmutase (CPC8MM), EC 5.4.99.60
   copre8 ⇌ cobrnt  (cytoplasm)
   Genes: GSU2999

6. Cob(II)yrinate a,c-diamide synthase (glutamine-hydrolysing) (CYRDAS)
   4 atp + 2 cobrnt + 4 gln-L + 2 h2o → 4 adp + 2 co2dam + 4 glu-L + 2 h + 2 ppi  (cytoplasm)
   Genes: GSU3006

7. hydroxymethylpyrimidine kinase (CTP) (HMPK2)
   4ahmmp + ctp → 4ampm + cdp + h  (cytoplasm)
   Genes: GSU0605

8. hydroxymethylpyrimidine kinase (UTP) (HMPK3)
   4ahmmp + utp → 4ampm + h + udp  (cytoplasm)
   Genes: GSU0605

9. hydroxymethylpyrimidine kinase (GTP) (HMPK4)
   4ahmmp + gtp → 4ampm + gdp + h  (cytoplasm)
   Genes: GSU0605

10. 5,10-methylenetetrahydrofolate reductase (FADH2) (MTHFR), EC 1.7.99.5
   fadh2 + h + mlthf → 5mthf + fad  (cytoplasm)
   Genes: GSU2974 or GSU0860

11. phosphopantothenate-cysteine ligase (PPNCL), EC 6.3.2.5
   4ppan + ctp + cys-L → 4ppcys + cdp + h + pi  (cytoplasm)
   Genes: GSU1124

12. sirohydrochlorin cobaltochelatase (SHCHCC), EC 4.99.1.3
   cobalt2 + 0.5 nad + shcl → copre2 + 2.5 h + 0.5 nadh  (cytoplasm)
   Genes: GSU3000

Genes: GSU2990, GSU2994, GSU2997, GSU2996, GSU2999, GSU3006, GSU0605, GSU2974, GSU0860, GSU1124, GSU3000